Schematic representation of the high-temperature perception by the plant cell and components of the signaling pathway for the activation of acclimation mechanisms to heat stress
Rapid responses of plants to temperature changes. Catarina C. Nievola, et al. Temperature (Austin). 2017;4(4):371-405. PMC5800372, F2

Schematic representation of the high-temperature perception by the plant cell and components of the signaling pathway for the activation of acclimation mechanisms to heat stress. ABA: abscisic acid, Ca2+: calcium, NO: nitric oxide, ROS: reactive oxygen species, SA: salicylic acid.
